mefenacet
Homo sapiens, Comparative Toxicogenomics Database, MeSH C425686

Interactions in context:
- Dihydrotestosterone inhibits the reaction [mefenacet results in increased activity of AR protein] (PMID 15064155)
- CYP2B6 protein results in increased metabolism of and results in decreased susceptibility to mefenacet (PMID 15853388)
- mefenacet binds to and results in increased activity of NR1I2 protein (PMID 21115097)
